3-hydroxyflavanone
Rattus norvegicus, Comparative Toxicogenomics Database, MeSH C468910

3-hydroxyflavanone binds to protein:
- Afp (PMID 23013281)
